Organism: Mus musculus (Mouse)

Sub-pathway: L-glutamate 5-semialdehyde from L-glutamate
Step 1 of 2: Delta-1-pyrroline-5-carboxylate synthase, gene Aldh18a1, UniProt Q9Z110, EC 2.7.2.11, 1.2.1.41
  L-glutamate + ATP = L-glutamyl 5-phosphate + ADP [RHEA:14877]
  L-glutamate 5-semialdehyde + phosphate + NADP(+) = L-glutamyl 5-phosphate + NADPH + H(+) [RHEA:19541]
  Regulation: Isoform Short: Inhibited by L-ornithine with a Ki of approximately 0.25 mm. Isoform Long: Insensitive to ornithine inhibition. Thus, the two amino acid insert in the long isoform abolishes feedback inhibition of P5CS activity by L-ornithine.
  Location: Mitochondrion matrix
  Evidence for the pathway: by similarity
Step 2 of 2: Delta-1-pyrroline-5-carboxylate synthase, gene Aldh18a1, UniProt Q9Z110, EC 2.7.2.11, 1.2.1.41
  L-glutamate + ATP = L-glutamyl 5-phosphate + ADP [RHEA:14877]
  L-glutamate 5-semialdehyde + phosphate + NADP(+) = L-glutamyl 5-phosphate + NADPH + H(+) [RHEA:19541]
  Regulation: Isoform Short: Inhibited by L-ornithine with a Ki of approximately 0.25 mm. Isoform Long: Insensitive to ornithine inhibition. Thus, the two amino acid insert in the long isoform abolishes feedback inhibition of P5CS activity by L-ornithine.
  Location: Mitochondrion matrix
  Function: Bifunctional enzyme that converts glutamate to glutamate 5-semialdehyde, an intermediate in the biosynthesis of proline, ornithine and arginine.
  Evidence for the pathway: by similarity

Sub-pathway: L-glutamate 5-semialdehyde from L-ornithine
Step 1 of 1: Ornithine aminotransferase, mitochondrial, gene Oat, UniProt P29758, EC 2.6.1.13
  L-ornithine + 2-oxoglutarate <=> L-glutamate 5-semialdehyde + L-glutamate [RHEA:25160]
  Cofactors: pyridoxal 5'-phosphate
  Location: Mitochondrion matrix
  Evidence for the pathway: by similarity

Sub-pathway: L-proline from L-glutamate 5-semialdehyde
Step 1 of 1: Pyrroline-5-carboxylate reductase 1, mitochondrial, gene Pycr1, UniProt Q922W5, EC 1.5.1.2
  (S)-1-pyrroline-5-carboxylate + NADPH + 2 H(+) => L-proline + NADP(+) [RHEA:14109]
  (S)-1-pyrroline-5-carboxylate + NADH + 2 H(+) => L-proline + NAD(+) [RHEA:14105]
  Location: Mitochondrion
  Function: Oxidoreductase that catalyzes the last step in proline biosynthesis, which corresponds to the reduction of pyrroline-5-carboxylate to L-proline using NAD(P)H. At physiologic concentrations, has higher specific activity in the presence of NADH. Involved in the cellular response to oxidative stress.
Step 1 of 1: Pyrroline-5-carboxylate reductase 2, gene Pycr2, UniProt Q922Q4, EC 1.5.1.2
  (S)-1-pyrroline-5-carboxylate + NADPH + 2 H(+) => L-proline + NADP(+) [RHEA:14109]
  (S)-1-pyrroline-5-carboxylate + NADH + 2 H(+) => L-proline + NAD(+) [RHEA:14105]
  Location: Cytoplasm. Mitochondrion
  Function: Oxidoreductase that catalyzes the last step in proline biosynthesis, which corresponds to the reduction of pyrroline-5-carboxylate to L-proline using NAD(P)H. At physiologic concentrations, has higher specific activity in the presence of NADH. Involved in cellular response to oxidative stress. In some cell types, such as erythrocytes, its primary function may be the generation of NADP(+).
Step 1 of 1: Pyrroline-5-carboxylate reductase 3, gene Pycr3, UniProt Q9DCC4, EC 1.5.1.2
  (S)-1-pyrroline-5-carboxylate + NADPH + 2 H(+) => L-proline + NADP(+) [RHEA:14109]
  (S)-1-pyrroline-5-carboxylate + NADH + 2 H(+) => L-proline + NAD(+) [RHEA:14105]
  Location: Cytoplasm
  Function: Oxidoreductase that catalyzes the last step in proline biosynthesis, which corresponds to the reduction of pyrroline-5-carboxylate (P5C) to L-proline using NAD(P)H. Proline is synthesized from either glutamate or ornithine; both are converted to P5C, and then to proline via pyrroline-5-carboxylate reductases (PYCRs). PYCR3 is exclusively linked to the biosynthesis of proline from ornithine.
  Evidence for the pathway: by similarity

Pathway: L-proline biosynthesis (amino-acid biosynthesis) in Mus musculus (Mouse).
